Reaction: a fatty aldehyde (MNXM53135) + sn-glycero-3-phosphoethanolamine (MNXM734941) = lysophosphatidylethanolamine P-20:0 (MNXM730296) + H2O (WATER)
Not balanced or not checked.
Compounds:
- a fatty aldehyde (MNXM53135; chebi:35746), CHO*, charge 0, SMILES [*]C=O
- sn-glycero-3-phosphoethanolamine (MNXM734941; chebi:143890), C5H14NO6P, charge 0, SMILES [NH3+]CCOP(=O)([O-])OC[C@H](O)CO
- lysophosphatidylethanolamine P-20:0 (MNXM730296; chebi:138551), C7H15NO6P*, charge 0, SMILES [*]/C=C/OC[C@@H](O)COP(=O)(O)OCCN
- H2O (WATER; mnx:WATER), H2O, charge 0, SMILES [H]O[H]

The same reaction in each source database:
- MetaCyc: H2O + a 1-O-(alk-1-enyl)-sn-glycero-3-phosphoethanolamine => sn-glycero-3-phosphoethanolamine + a fatty aldehyde
- ModelSEED: H2O + 1-Alkenylglycerophosphoethanolamines = Glycerophosphoethanolamine + Fatty-Aldehydes

Names: lysoplasmalogenase
EC numbers: 3.3.2.2 (lysoplasmalogenase)
Source identifiers: MetaCyc 3.3.2.5-RXN, ModelSEED rxn46101
MetaNetX MNXR115425
